Biosynthetic pathway of CR and strategies used in this study
Reconstitution of Methionine Cycle With ATP Regeneration for Whole‐Cell Catalysis of Creatine Production in Engineered Escherichia coli
. Yuhua Sheng, et al. Microb Biotechnol. 2025 May;18(5). PMC12093341, F1

Biosynthetic pathway of CR and strategies used in this study. Ade, Adenine; Ado, Adenosine; ADO1, Adenosine kinase; agaT, Encoding arginine, Glycine amidinotransferase; apt, Encoding adenine phosphoribosyltransferase; argFI, Encoding ornithine carbamoyltransferase; argG, Encoding argininosuccinate synthetase; argH, Encoding argininosuccinate lyase; aspA, Encoding aspartate ammonialyase; gamT, Encoding guanidinoacetate N‐methyltransferase; gcvP, Encoding glycine dehydrogenase; luxS, Encoding S‐ribosylhomocysteinelyase; metE/metH, Encoding 5‐methyltetrahydropteroyltriglutamate‐homocysteine methyltransferase; mtn, Encoding adenosylhomocysteine nucleosidase; PPK2, Polyphosphate kinase; SAH, S‐adenosyl‐L‐homocysteine; SAM, S‐adenosylmethionine; SAM2, Methionine adenosyltransferase; ScSAH, SAH hydrolase; speD, Encoding S‐adenosylmethionine decarboxylase; speE, Encoding spermidine synthase; SRH, S‐ribosyl‐L‐homocysteine; yaiE/deoD, Encoding nucleoside phosphorylase

Text mining of the figure suggests these Homo sapiens genes: GAMT, ASPA, ADO
